glial fibrillary acidic protein
KEGG ortholog K05640
Symbol: GFAP

Pathways:
* JAK-STAT signaling pathway (map04630)

Diseases:
* Alexander disease (H00065)

Functional classification:
* KEGG Orthology (KO) > Brite Hierarchies > Protein families: genetic information processing > Membrane trafficking
* KEGG Orthology (KO) > Brite Hierarchies > Protein families: signaling and cellular processes > Cytoskeleton proteins
* Membrane trafficking > Autophagy > Chaperone mediated autophagy (CMA) > Other CMA associated proteins
* Cytoskeleton proteins > Eukaryotic cytoskeleton proteins > Intermediate filaments > Intermediate filaments > Type III

Genes in model organisms:
* Homo sapiens (human): GFAP
* Mus musculus (house mouse): Gfap
* Rattus norvegicus (rat): Gfap
* Danio rerio (zebrafish): gfap

References:
* Chen MH et al. Caspase cleavage of GFAP produces an assembly-compromised proteolytic fragment that promotes filament aggregation. ASN Neuro 5:e00125 (2013) doi:10.1042/AN20130032
